zinc finger protein 687
KEGG ortholog K24375
Symbol: ZNF687

## Diseases
- Paget disease of bone (H00437)

## Functional classification
- KEGG Orthology (KO) > Brite Hierarchies > Protein families: genetic information processing > Transcription factors
- Transcription factors > Eukaryotic type > Zinc finger > Cys2His2 others

## Genes in model organisms
- Homo sapiens (human): ZNF687
- Mus musculus (house mouse): Zfp687
- Rattus norvegicus (rat): Zfp687
- Danio rerio (zebrafish): znf687b, znf687a

## References
- Divisato G et al. ZNF687 Mutations in Severe Paget Disease of Bone Associated with Giant Cell Tumor. Am J Hum Genet 98:275-86 (2016) doi:10.1016/j.ajhg.2015.12.016
